Protein complexes predicted from mass spectrometry experiments, hu.MAP 3.0, confidence level 6 of 6 (1 is the highest)
Organism: Homo sapiens
Each line gives the genes, then the name.

LIAS, GCSH, DNAAF4 -> Complex 14686.1
APBB1, APBB3, APLP1, HGFAC, APLP2, SYDE2, Q6ZUU1, SYDE1, APBB2, NSG2 -> Complex 14687.1
HIKESHI, IFNL3 -> Complex 14688.1
TRIM23, TP53BP1, USP28 -> Complex 14689.1
HSD17B2, MBNL2, ERGIC2 -> Complex 14690.1
CD74, CYP4F3, TM4SF20, ROPN1L -> Complex 14691.1
A8MT79, PDCD1LG2, AUNIP -> Complex 14692.1
ELL2, CCNT1, CCNT2, MLLT3, PIP4K2A, CDK9, AFF1, AFF3, ELL, MLLT1, GRM3, MEX3C, USPL1, EAF2, EAF1, ELL3, AFF4, ICE1 -> Complex 14693.1
SYCE2, WFDC8, CRLF3, ZBED8 -> Complex 14694.1
CFP, B3GLCT, ADAMTS13, ADAMTS18 -> Complex 14695.1
MTPN, RCC2 -> Complex 14696.1
ST6GAL1, ARFGEF3, B3GNT8, ATRIP -> Complex 14697.1
ABLIM3, GNPDA1, GNPDA2, ACCS, ZNF426, AMDHD2 -> Complex 14698.1
C8G, ALOX5AP, CEACAM8, CHI3L1, CEACAM6, RHBDD1, SERPINI1 -> Complex 14699.1
KLRC4, C1QL1, ABHD16A, GP1BB, CD1E, GJA1, CHRNB2, KLRC2, SLC1A4, HTR3A, GLRB, SEC11A, OCA2, CHRNE, CHRND, TUSC3, KCNJ8, UGT3A2, ZACN, RFTN2, MPPE1, DIPK1A, DIPK1B, PLPPR3, C6orf89, TMTC3, PGAP1, DPY19L4, TMEM179B, RNF130, TMEM219, ADGRG5, PNLDC1, SIDT2, NETO2, MCOLN3, HTR3C, EDA, NXPE3, GRAMD1A, C1GALT1C1, SLC47A1, ABCA3, APOL2, LMF2, SEC11C, COA1, TMX4, PIGM, TMEM231, ALG9, CNNM1, TMEM39A, TMEM59L, POMT2, CCPG1, TMX2, POMT1 -> Complex 14700.1
SSTR1, SPNS3, MYEOV, OR2S2, UBQLN4, UBQLN1 -> Complex 14701.1
PTGIR, ANO5, XKR8 -> Complex 14702.1
CPE, Q96L11, KLHL11, GASK1A -> Complex 14703.1
ZIC3, ZNF737, HOXB3, FBN1, FOXG1, ZXDB, DNAJC10, NTN5, MAP6, TKTL2, FBLN5 -> Complex 14704.1
ICA1, PRXL2C, ICA1L -> Complex 14705.1
ODAD3, RNF187, TRIM44, DACH2, DACH1, TRIM17 -> Complex 14706.1
SPANXB1, Q9NS26 -> Complex 14707.1
BMPR1B, BIRC5, LAMTOR5, LAMTOR4, RRAGB, LAMTOR1, RRAGA, KDF1, SLC38A9, RRAGC, RRAGD, LAMTOR3, INPP5F, LAMTOR2 -> Complex 14708.1
A6ND20, A6NL58, LPL, XDH, GALC, EEF2KMT, MTRFR -> Complex 14710.1
KDF1, RRAGD -> Complex 14711.1
PTPRCAP, OSBPL8, OSBPL5 -> Complex 14712.1
SCG3, IRGQ -> Complex 14713.1
UTP20, DYNC2H1, DYNC2LI1, CLMP -> Complex 14714.1
MATN3, FCAR, PBLD, ZRANB1 -> Complex 14715.1
CAV2, IFITM3, GOLT1A, TMEM147 -> Complex 14716.1
CYTH3, CYTIP, SNAPC5, CYTH1, IPCEF1, CNKSR1, CCDC120, CYTH2, FRMD4A, CYTH4, FRMD4B -> Complex 14717.1
ALOX5, MIIP, KDM3B -> Complex 14718.1
TLR5, ACOT11, ACOT12 -> Complex 14719.1
ZNF763, ZNF69, CARHSP1 -> Complex 14720.1
EPHB3, PLPPR3, ADGRG5, XKR8 -> Complex 14721.1
SIVA1, GMNN, CDK14, CCNB2, CCNE2, CDK1, FGR, TRIM49, CDK4, PCNA, CCNB1, CCNA2, CCNO, CCND1, CCNE1, CDK2, RBL1, CCND2, CCND3, CKS2, CDKN1A, CDKN2B, CDKN2C, CDKN1B, CDKN1C, CCNH, CDKN2D, CKS1B, CCNA1, CDK3, CDK6, CDK5, RBL2, EP300, SKP2, CCNI, E2F5, SPDYC, OGFRL1, MIDEAS, CDKN2A, CCNB3, CREBBP, SCAPER, CDT1 -> Complex 14722.1
TCAP, DNAJC13, TUSC2, TOMM70, BAG4, HSPA4L, BAG2, BAG3, P0DMV9, HSPA8, POU2F1, HSPA6, DNAJB1, STIP1, HSPA1L, HSPA4, ARFIP1, HSPA2, CFAP298, HSF1, HSF2, PTK2, ENDOG, MLF2, QRICH1, EDRF1, HERC4, C3orf38, Q66K41, SCYL2, ABHD15, MAVS, PNPLA5, CCDC117, LRRC56, NOXO1, CYP2W1, METTL21A, HSPH1, HMCES, OR7D2, DNAJC7, BAG1, DPH2, ILRUN, ZNF703, ARMC1, HSPBP1, DNAJB4, BAG5, HSF4, STUB1 -> Complex 14723.1
GNAT3, HRAS, ANXA6, RAP2B, INPP5A, OTUD3, PPP1R16A -> Complex 14724.1
UBE4B, OR7A5, OR2G6, UBL7 -> Complex 14725.1
MAPRE2, RNF175, GAS2L2, MAPRE3 -> Complex 14726.1
